ModelSEED biochemistry: compounds

Bentazone-sodium (cpd19858): formula C10H11N2NaO3S, charge 0; SMILES CC(C)N1C(=O)c2ccccc2[N-]S1(=O)=O.[Na+]; InChIKey NCLRGQCNIDLTDW-UHFFFAOYSA-M; KEGG C18594
Fluacrypyrim (cpd19859): formula C20H21F3N2O5, charge 0, mass 426.0; SMILES CO/C=C(/C(=O)OC)c1ccccc1COc1cc(C(F)(F)F)nc(OC(C)C)n1; InChIKey MXWAGQASUDSFBG-RVDMUPIBSA-N; KEGG C18595
Bromadiolone (cpd19860): formula C30H22BrO4, charge -1, mass 527.0; SMILES O=c1c(C(CC(O)c2ccc(-c3ccc(Br)cc3)cc2)c2ccccc2)c([O-])oc2ccccc12; InChIKey IUZFQERQUZLNKQ-UHFFFAOYSA-M; KEGG C18596
Dicamba (cpd19861): formula C8H5Cl2O3, charge -1, mass 220.0; SMILES COc1c(Cl)ccc(Cl)c1C(=O)[O-]; InChIKey IWEDIXLBFLAXBO-UHFFFAOYSA-M; synonyms 3,6-dichloro-2-methoxybenzoate; dicamba(1-); KEGG C18597; MetaCyc CPD-11248; ChEBI 141349; reaction: O2 + 2 H+ + Dicamba + 2 reduced [2Fe-2S]-[ferredoxin] <=> H2O + Formaldehyde + 3,6-dichlorosalicylate + 2 oxidized [2Fe-2S]-[ferredoxin] (rxn54200)
Imazamox (cpd19862): formula C15H18N3O4, charge -1, mass 305.0; SMILES COCc1cnc(C2=NC(=O)C(C)(C(C)C)N2)c(C(=O)[O-])c1; InChIKey NUPJIGQFXCQJBK-UHFFFAOYSA-M; KEGG C18598
Coumafuryl (cpd19863): formula C17H13O5, charge -1, mass 298.0; SMILES CC(=O)CC(c1ccco1)c1c([O-])c2ccccc2oc1=O; InChIKey JFIXKFSJCQNGEK-UHFFFAOYSA-M; synonyms Fumarin; KEGG C18599
Dalapon (cpd19864): formula C3H3Cl2O2, charge -1, mass 142.0; SMILES CC(Cl)(Cl)C(=O)[O-]; InChIKey NDUPDOJHUQKPAG-UHFFFAOYSA-M; synonyms 2,2-DPA; 2,2-Dichloropropanoic acid; KEGG C18600
Sodium oleate (cpd19865): formula C18H33NaO2, charge 0; SMILES CCCCCCCC/C=C\CCCCCCCC(=O)[O-].[Na+]; InChIKey BCKXLBQYZLBQEK-KVVVOXFISA-M; KEGG C18601
Propargite (cpd19866): formula C19H26O4S, charge 0, mass 350.0; SMILES C#CCOS(=O)OC1CCCCC1Oc1ccc(C(C)(C)C)cc1; InChIKey ZYHMJXZULPZUED-UHFFFAOYSA-N; synonyms BPPS; KEGG C18602
Pyrimidifen (cpd19867): formula C20H28ClN3O2, charge 0, mass 377.0; SMILES CCOCCc1ccc(OCCNc2ncnc(CC)c2Cl)c(C)c1C; InChIKey ITKAIUGKVKDENI-UHFFFAOYSA-N; KEGG C18603
Forchlorfenuron (cpd19868): formula C12H10ClN3O, charge 0, mass 247.0; SMILES O=C(Nc1ccccc1)Nc1ccnc(Cl)c1; InChIKey GPXLRLUVLMHHIK-UHFFFAOYSA-N; synonyms N-(2-chloro-4-pyridyl)-N'-phenylurea; CPPU; KEGG C18604; MetaCyc CPD-5481
Pyriproxyfen (cpd19869): formula C20H19NO3, charge 0, mass 321.0; SMILES CC(COc1ccc(Oc2ccccc2)cc1)Oc1ccccn1; InChIKey NHDHVHZZCFYRSB-UHFFFAOYSA-N; KEGG C18605
Potassium bicarbonate (cpd19870): formula CHKO3, charge 0; SMILES O=C([O-])O.[K+]; InChIKey TYJJADVDDVDEDZ-UHFFFAOYSA-M; KEGG C18606
Cyhalofop-butyl (cpd19871): formula C20H20FNO4, charge 0, mass 357.0; SMILES CCCCOC(=O)[C@@H](C)Oc1ccc(Oc2ccc(C#N)cc2F)cc1; InChIKey TYIYMOAHACZAMQ-CQSZACIVSA-N; KEGG C18607
Mecoprop-P (cpd19872): formula C10H10ClO3, charge -1, mass 214.0; SMILES Cc1cc(Cl)ccc1O[C@H](C)C(=O)[O-]; InChIKey WNTGYJSOUMFZEP-SSDOTTSWSA-M; synonyms (2R)-2-(4-chloro-2-methylphenoxy)propanoate; (2R)-2-(4-chloro-2-methylphenoxy)propionate; (R)-2-(4-chloro-2-methylphenoxy)propanoate; (R)-mecoprop; (R)-2-(4-Chloro-2-methylphenoxy)propanoate; (R)-2-(4-Chloro-o-tolyloxy)propionic acid; (R)-2-(4-chloro-o-tolyloxy)propionic acid; (R)-Mecoprop; KEGG C18608; MetaCyc CPD-15723; ChEBI 75284; reaction: O2 + 2-Oxoglutarate + Mecoprop-P => CO2 + Pyruvate + Succinate + 4-Chloro-2-methylphenol (rxn40310)
Clethodim (cpd19873): formula C17H25ClNO3S, charge -1, mass 359.0; SMILES CCSC(C)CC1CC(=O)[C-](/C(CC)=N/OC/C=C/Cl)C(=O)C1; InChIKey XFWJLESGZQJNTB-KUZBFYBWSA-N; KEGG C18609
Monoammonium glycyrrhizinate (cpd19874): formula C42H63NO16, charge -2; SMILES CC1(C)[C@@H](O[C@H]2O[C@H](C(=O)[O-])[C@@H](O)[C@H](O)[C@H]2O[C@@H]2O[C@H](C(=O)[O-])[C@@H](O)[C@H](O)[C@H]2O)CC[C@]2(C)[C@H]3C(=O)C=C4[C@@H]5C[C@@](C)(C(=O)[O-])CC[C@]5(C)CC[C@@]4(C)[C@]3(C)CC[C@@H]12.[NH4+]; InChIKey ILRKKHJEINIICQ-OOFFSTKBSA-L; KEGG C18610
Phthalide (cpd19875): formula C8H2Cl4O2, charge 0, mass 270.0; SMILES O=C1OCc2c(Cl)c(Cl)c(Cl)c(Cl)c21; InChIKey NMWKWBPNKPGATC-UHFFFAOYSA-N; KEGG C18611
Nonoxynol-9 iodine (cpd19876): formula C33H60I2O10, charge 0; KEGG C18612
Pyraclonil (cpd19877): formula C15H15ClN6, charge 0, mass 314.0; SMILES C#CCN(C)c1c(C#N)cnn1-c1nn2c(c1Cl)CCCC2; InChIKey IHHMUBRVTJMLQO-UHFFFAOYSA-N; KEGG C18613
Pyridaben (cpd19878): formula C19H25ClN2OS, charge 0, mass 364.0; SMILES CC(C)(C)c1ccc(CSc2cnn(C(C)(C)C)c(=O)c2Cl)cc1; InChIKey DWFZBUWUXWZWKD-UHFFFAOYSA-N; KEGG C18614
Triflumuron (cpd19879): formula C15H10ClF3N2O3, charge 0, mass 358.0; SMILES O=C(NC(=O)c1ccccc1Cl)Nc1ccc(OC(F)(F)F)cc1; InChIKey XAIPTRIXGHTTNT-UHFFFAOYSA-N; synonyms Trifluron; KEGG C18615
Methoxymalonyl-[acp] (cpd19880): formula C4H5O4RS, charge 0; SMILES *SC(=O)[C@H](OC)C(=O)[O-]; synonyms (2R)-Methoxymalonyl-[acp]; Methoxymalonyl-ACP; KEGG C18616
Hydroxymalonyl-[acp] (cpd19881): formula C3H3O4RS, charge 0; SMILES *SC(=O)[C@H](O)C(=O)[O-]; synonyms (2R)-Hydroxymalonyl-[acp]; Hydroxymalonyl-ACP; KEGG C18617
Aminomalonyl-[acp] (cpd19882): formula C3H4NO3RS, charge 0; SMILES *SC(=O)[C@@H]([NH3+])C(=O)[O-]; synonyms (2S)-Aminomalonyl-[acp]; Aminomalonyl-ACP; KEGG C18618
4-Dimethylamino-L-phenylalanine (cpd19883): formula C11H16N2O2, charge 0, mass 208.0; SMILES CN(C)c1ccc(C[C@H]([NH3+])C(=O)[O-])cc1; InChIKey USEYFCOAPFGKLX-JTQLQIEISA-N; synonyms DMPAPA; KEGG C18619; MetaCyc CPD-21790; ChEBI 176805; reaction: S-Adenosyl-L-methionine + 4-methylamino-L-phenylalanine <=> S-Adenosyl-homocysteine + H+ + 4-Dimethylamino-L-phenylalanine (rxn56435)
3-Hydroxypicolinic acid (cpd19884): formula C6H4NO3, charge -1, mass 139.0; SMILES O=C([O-])c1ncccc1O; InChIKey BRARRAHGNDUELT-UHFFFAOYSA-M; KEGG C18620
Metalaxyl-M (cpd19890): formula C15H21NO4, charge 0, mass 279.0; SMILES COCC(=O)N(c1c(C)cccc1C)[C@H](C)C(=O)OC; InChIKey ZQEIXNIJLIKNTD-GFCCVEGCSA-N; KEGG C18626
Thiadiazin (cpd19891): formula C12H22N4S4, charge 0, mass 350.0; SMILES CC1NC(C)N(CCN2C(=S)SC(C)NC2C)C(=S)S1; InChIKey JZFICWYCTCCINF-UHFFFAOYSA-N; synonyms Milneb; KEGG C18628
1-OH-Nogalamycinone (cpd19895): formula C21H18O9, charge 0, mass 414.0; SMILES COC(=O)[C@@H]1c2cc3c(O)c4c(c(O)c3c(O)c2[C@@H](O)C[C@]1(C)O)C(=O)C=CC4=O; InChIKey LRDRGICOQKAMRK-VQDICGIKSA-N; KEGG C18632; reaction: Nogalavinone => 1-OH-Nogalamycinone (rxn16171)
Nogalamycin (cpd19896): formula C39H50NO16, charge 1, mass 787.0; SMILES COC(=O)[C@@H]1c2cc3c(c(O)c2[C@@H](O[C@@H]2O[C@@H](C)[C@H](OC)[C@@](C)(OC)[C@H]2OC)C[C@]1(C)O)C(=O)c1c(O)cc2c(c1C3=O)O[C@@H]1O[C@@]2(C)[C@H](O)[C@@H]([NH+](C)C)[C@@H]1O; InChIKey KGTDRFCXGRULNK-JYOBTZKQSA-O; KEGG C18633
Aclacinomycin Y (cpd19902): formula C42H52NO15, charge 1, mass 809.0; SMILES CC[C@@]1(O)C[C@H](O[C@H]2C[C@H]([NH+](C)C)[C@H](O[C@H]3C[C@H](O)[C@H](O[C@H]4C=CC(=O)[C@H](C)O4)[C@H](C)O3)[C@H](C)O2)c2c(cc3c(c2O)C(=O)c2c(O)cccc2C3=O)[C@H]1C(=O)OC; InChIKey ADCDIHNCUQOKFP-SVEJIMAYSA-O; synonyms (1R,2R,4S)-2-ethyl-2,7-dihydroxy-1-(methoxycarbonyl)-6,11-dioxo-4-{[2,3,6-trideoxy-4-O-{2,6-dideoxy-4-O-[(2R,6S)-6-methyl-5-oxo-5,6-dihydro-2H-pyran-2-yl]-alpha-L-lyxo-hexopyranosyl}-3-(dimethylazaniumyl)-alpha-L-lyxo-hexopyranosyl]oxy}-1,2,3,4,6,11-hexahydrotetracen-5-olate; KEGG C18639; MetaCyc CPD-15529; ChEBI 77985; reaction: O2 + Aclacinomycin A => H2O2 + Aclacinomycin Y (rxn16176)
beta-Rhodomycin (cpd19905): formula C28H34NO10, charge 1, mass 543.0; SMILES CC[C@@]1(O)C[C@H](O[C@H]2C[C@H]([NH+](C)C)[C@H](O)[C@H](C)O2)C2=C(C(=O)c3c(c(O)c4c(O)cccc4c3O)C2=O)[C@H]1O; InChIKey FZZRMCHJQFHQMZ-DJNFHWKQSA-O; synonyms Rhodomycin B; KEGG C18642; reaction: O2 + 2 GSH + H+ + 15-Demethoxy-epsilon-rhodomycin => H2O + CO2 + Oxidized glutathione + beta-Rhodomycin (rxn16179)
dTDP-L-rhodosamine (cpd19906): formula C18H30N3O13P2, charge -1, mass 559.0; SMILES Cc1cn([C@H]2C[C@H](O)[C@@H](COP(=O)([O-])OP(=O)([O-])O[C@@H]3C[C@H]([NH+](C)C)[C@H](O)[C@H](C)O3)O2)c(=O)[nH]c1=O; InChIKey XPIWJCQKSXFPJI-WYVHVMBXSA-M; synonyms dTDP-beta-L-rhodosamine; KEGG C18643; MetaCyc CPD-15764; ChEBI 78301; reaction: Aklavinone + dTDP-L-rhodosamine <=> H+ + dTDP + Aclacinomycin T (rxn16172)
Azinphos-ethyl (cpd19907): formula C12H16N3O3PS2, charge 0, mass 345.0; SMILES CCOP(=S)(OCC)SCn1nnc2ccccc2c1=O; InChIKey RQVGAIADHNPSME-UHFFFAOYSA-N; KEGG C18644
Butocarboxim (cpd19908): formula C7H14N2O2S, charge 0, mass 190.0; SMILES CNC(=O)O/N=C(\C)C(C)SC; InChIKey SFNPDDSJBGRXLW-WEVVVXLNSA-N; KEGG C18645
Butoxycarboxim (cpd19909): formula C7H14N2O4S, charge 0, mass 222.0; SMILES CNC(=O)O/N=C(\C)C(C)S(C)(=O)=O; InChIKey CTJBHIROCMPUKL-WEVVVXLNSA-N; KEGG C18646
Calcium arsenate (cpd19910): formula H2As2Ca3O8, charge 2; SMILES O=[As]([O-])([O-])O.O=[As]([O-])([O-])O.[Ca+2].[Ca+2].[Ca+2]; InChIKey RMBBSOLAGVEUSI-UHFFFAOYSA-J; KEGG C18647
Lead arsenate (cpd19911): formula HAsO4Pb, charge 0; SMILES O=[As]([O-])([O-])O.[Pb+2]; InChIKey UWRBYRMOUPAKLM-UHFFFAOYSA-L; synonyms Lead hydrogen arsenate; KEGG C18648
Ethiofencarb (cpd19912): formula C11H15NO2S, charge 0, mass 225.0; SMILES CCSCc1ccccc1OC(=O)NC; InChIKey HEZNVIYQEUHLNI-UHFFFAOYSA-N; KEGG C18649
Furathiocarb (cpd19913): formula C18H26N2O5S, charge 0, mass 382.0; SMILES CCCCOC(=O)N(C)SN(C)C(=O)Oc1cccc2c1OC(C)(C)C2; InChIKey HAWJXYBZNNRMNO-UHFFFAOYSA-N; KEGG C18650
Methiocarb (cpd19914): formula C11H15NO2S, charge 0, mass 225.0; SMILES CNC(=O)Oc1cc(C)c(SC)c(C)c1; InChIKey YFBPRJGDJKVWAH-UHFFFAOYSA-N; KEGG C18651
Thiofanox (cpd19915): formula C9H18N2O2S, charge 0, mass 218.0; SMILES CNC(=O)O/N=C(\CSC)C(C)(C)C; InChIKey FZSVSABTBYGOQH-YRNVUSSQSA-N; KEGG C18652
DNOC (cpd19916): formula C7H5N2O5, charge -1, mass 198.0; SMILES Cc1cc([N+](=O)[O-])cc([N+](=O)[O-])c1[O-]; InChIKey ZXVONLUNISGICL-UHFFFAOYSA-M; synonyms 2,4-Dinitro-6-methylphenol; 4,6-Dinitro-o-cresol; KEGG C18653
Chlorfenvinphos (cpd19917): formula C12H14Cl3O4P, charge 0, mass 358.0; SMILES CCOP(=O)(OCC)O/C(=C/Cl)c1ccc(Cl)cc1Cl; InChIKey FSAVDKDHPDSCTO-XYOKQWHBSA-N; KEGG C18654
Demeton-S-methyl (cpd19918): formula C6H15O3PS2, charge 0, mass 230.0; SMILES CCSCCSP(=O)(OC)OC; InChIKey WEBQKRLKWNIYKK-UHFFFAOYSA-N; KEGG C18655
Dicrotophos (cpd19919): formula C8H16NO5P, charge 0, mass 237.0; SMILES COP(=O)(OC)O/C(C)=C/C(=O)N(C)C; InChIKey VEENJGZXVHKXNB-VOTSOKGWSA-N; KEGG C18656
Triazophos (cpd19920): formula C12H16N3O3PS, charge 0, mass 313.0; SMILES CCOP(=S)(OCC)Oc1ncn(-c2ccccc2)n1; InChIKey AMFGTOFWMRQMEM-UHFFFAOYSA-N; KEGG C18657
Famphur (cpd19921): formula C10H16NO5PS2, charge 0, mass 325.0; SMILES COP(=S)(OC)Oc1ccc(S(=O)(=O)N(C)C)cc1; InChIKey JISACBWYRJHSMG-UHFFFAOYSA-N; synonyms Famophos; KEGG C18658
Fenamiphos (cpd19922): formula C13H22NO3PS, charge 0, mass 303.0; SMILES CCOP(=O)(NC(C)C)Oc1ccc(SC)c(C)c1; InChIKey ZCJPOPBZHLUFHF-UHFFFAOYSA-N; synonyms ethyl 3-methyl-4-(methylsulfanyl)phenyl N-(propan-2-yl)phosphoramidate; ethyl 4-(methylthio)-m-tolyl isopropylphosphoramidate; isopropylamino-O-ethyl-(4-methylmercapto-3-methylphenyl)phosphate; methaphenamiphos; nemacur; phenamiphos; KEGG C18659; MetaCyc CPD-22348; reaction: H2O + Fenamiphos => H+ + 3-methyl-4-(methylsulfanyl)phenol + ethoxy(isopropylamino)phosphinate (rxn58227)
Heptenophos (cpd19923): formula C9H12ClO4P, charge 0, mass 250.0; SMILES COP(=O)(OC)OC1=C(Cl)C2C=CCC12; InChIKey GBAWQJNHVWMTLU-UHFFFAOYSA-N; KEGG C18660
Mecarbam (cpd19924): formula C10H20NO5PS2, charge 0, mass 329.0; SMILES CCOC(=O)N(C)C(=O)CSP(=S)(OCC)OCC; InChIKey KLGMSAOQDHLCOS-UHFFFAOYSA-N; KEGG C18661
Omethoate (cpd19925): formula C5H12NO4PS, charge 0, mass 213.0; SMILES CNC(=O)CSP(=O)(OC)OC; InChIKey PZXOQEXFMJCDPG-UHFFFAOYSA-N; KEGG C18662
Monocrotophos (cpd19926): formula C7H14NO5P, charge 0, mass 223.0; SMILES CNC(=O)/C=C(\C)OP(=O)(OC)OC; InChIKey KRTSDMXIXPKRQR-AATRIKPKSA-N; KEGG C18663
Oxydemeton-methyl (cpd19927): formula C6H15O4PS2, charge 0, mass 246.0; SMILES CCS(=O)CCSP(=O)(OC)OC; InChIKey PMCVMORKVPSKHZ-UHFFFAOYSA-N; KEGG C18664
Thiometon (cpd19928): formula C6H15O2PS3, charge 0, mass 246.0; SMILES CCSCCSP(=S)(OC)OC; InChIKey OPASCBHCTNRLRM-UHFFFAOYSA-N; KEGG C18665
Vamidothion (cpd19929): formula C8H18NO4PS2, charge 0, mass 287.0; SMILES CNC(=O)C(C)SCCSP(=O)(OC)OC; InChIKey LESVOLZBIFDZGS-UHFFFAOYSA-N; KEGG C18666